Pathway: heme A biosynthesis
Organism: Mesorhizobium japonicum (strain LMG 29417 / CECT 9101 / MAFF 303099) (Mesorhizobium loti (strain MAFF 303099))

Class: Porphyrin-containing compound metabolism

Sub-pathway: heme A from heme O
Step 1 of 1: Heme A synthase, gene ctaA (mlr8450), UniProt Q982X5, EC 1.17.99.9
  Fe(II)-heme o + 2 A + H2O => Fe(II)-heme a + 2 AH2 [RHEA:63388]
  Cofactors: heme b
  Location: Cell membrane; Multi-pass membrane protein
  Evidence for the pathway: by sequence model
